enabled by OST5 Scer
GO-CAM causal activity model. Organism: Saccharomyces cerevisiae S288C.

Activities:
1. structural molecule activity, enabled by OST5 [PMID 12805367]
   input: CPX-1638 [PMID 12805367]
   occurs in: oligosaccharyltransferase complex [PMID 12805367]
   part of: protein N-linked glycosylation [PMID 9135133]

Gene products: CPX-1638, OST5